Pathway figure: Origin licensing pathways across Metazoa
Paper: AlphaFold-guided phylogenetic analyses suggest surprising heterogeneity in metazoan replication origin licensing mechanisms. Olivia Hunker, et al. EMBO J. 2026 Jan;45(1). PMC12759066, F5
Automatic matches of the figure's words to Homo sapiens gene names (unchecked): ORC6, ORC4, ORC1, ORC3, ORC5, ORC2, CDT1

Caption: Model depicts proposed MCM-DH loading pathways based on structural and biochemical experiments of human origin licensing (Weissmann et al, 2024; Yang et al, 2024). The first MCM-SH is loaded through an OCCM intermediate. The second MCM-SH could be loaded through three distinct mechanisms. (1) The MO-I-dependent pathway requires ORC6; the MO-I complex orients ORC for the second MCM-SH loading event, which would occur uncoupled from the MO-I, followed by self-association of the MCM-SHs to form an MCM-DH. (2) The MO-II-dependent pathway requires the ORC3 tether; the MO-II complex could directly recruit a second MCM-SH to load the MCM-DH or, in the presence of ORC6, may shift into the MO-I conformation. (3) The second MCM-SH is loaded independently of the first, with the correct head-to-head orientation arising by chance. The two independently loaded MCM-SH self-associate to form the MCM-DH. Species with a conserved ORC6 ortholog and ORC3 tether would support all three loading pathways. Species without an ORC6 ortholog but with an ORC3 tether could use pathways (2) and (3). Species with an ORC6 ortholog but not an ORC3 tether could load MCM-DH through pathways (1) and (3). Species without ORC6 or the ORC3 tether could only load MCM-DH through pathway (3)
